Reaction: CMP (MNXM1103302) + Phosphatidylethanolamine (18:0/18:1(9Z)) (MNXM146442) = CDP-ethanolamine (MNXM1103456) + 1,2-Diacyl-sn-glycerol (1-octadecanoyl,2-(9Z)-octadecenoyl, 18:0/18:1(9Z)) (MNXM145575)
Not balanced or not checked.
Compounds:
- CMP (MNXM1103302; chebi:60377), C9H12N3O8P, charge -2, SMILES NC1=NC(=O)N([C@@H]2O[C@H](COP(=O)([O-])[O-])[C@@H](O)[C@H]2O)C=C1
- Phosphatidylethanolamine (18:0/18:1(9Z)) (MNXM146442; biggM:pe1801819Z)
- CDP-ethanolamine (MNXM1103456; chebi:57876), C11H19N4O11P2, charge -1, SMILES NC1=NC(=O)N([C@@H]2O[C@H](COP(=O)([O-])OP(=O)([O-])OCC[NH3+])[C@@H](O)[C@H]2O)C=C1
- 1,2-Diacyl-sn-glycerol (1-octadecanoyl,2-(9Z)-octadecenoyl, 18:0/18:1(9Z)) (MNXM145575; biggM:12dgr1801819Z)

The same reaction in each source database:
- BiGG: CMP C9H12N3O8P + H+ + Phosphatidylethanolamine (18:0/18:1(9Z)) = CDPethanolamine C11H19N4O11P2 + 1,2-Diacyl-sn-glycerol (1-octadecanoyl,2-(9Z)-octadecenoyl, 18:0/18:1(9Z))
- ModelSEED: CDPethanolamine + 1,2-Diacyl-sn-glycerol (1-octadecanoyl,2-(9Z)-octadecenoyl, 18:0/18:1(9Z)) = CMP + H+ + phosphatidylethanolamine (18:0/18:1(9Z))

Names: CDP-ethanolamine: diacylglycerol ethanolamine phosphotransferase (18:0/18:1(9Z)); R_ETHAPT1801819Z

Source identifiers: BiGG ETHAPT1801819Z, ModelSEED rxn35161
MetaNetX MNXR190968
